A biosynthetic gene cluster
Organism: Escovopsis weberi (NCBI taxon 150374)
Biosynthetic class: PKS
Locus: BK010419.1
Annotation: completeness unknown, quality questionable.

Genes, in cluster order
DAB41650.1 (580 aa, - strand): MFS transporter. predicted role: transport
EmoH (DAB41651.1; 143 aa, - strand): putative decarboxylase
EmoM (DAB41652.1; 192 aa, + strand): monooxygenase
EmoG (DAB41653.1; 1553 aa, + strand): polyketide synthase. predicted role: biosynthetic; domain order SAT - PKS_KS(Iterative-KS) - PKS_AT - PT - ACP

References: PMID 29880868

This cluster makes emodin (MIBiG BGC0001583).

Compounds
emodin: C15H10O5, 270.0528 Da; SMILES CC1=CC(=C2C(=C1)C(=O)C3=CC(=CC(=C3C2=O)O)O)O